Probable Xaa-Pro aminopeptidase PABG_05921 (UniProt C0SDW6, HMDBP14099); also called Aminoacylproline aminopeptidase, Prolidase

Organism: Paracoccidioides brasiliensis
EC: 3.4.11.9
Specific function: Catalyzes the removal of a penultimate prolyl residue from the N-termini of peptides.
Domains: AMP_N (PF05195), Peptidase_M24 (PF00557)

Associated metabolites
Prolyl; Tripeptide

Gene Ontology
Molecular function: metalloaminopeptidase activity; manganese ion binding

References
PMID 22046142